RHEA:84095: phosphorylated butenolide synthase

Enzyme classification: EC 2.3.1.277, phosphorylated butenolide synthase
Equation: a medium-chain 3-oxoacyl-[ACP] + dihydroxyacetone phosphate = a (4-alkanoyl-5-oxo-2,5-dihydrofuran-3-yl)methyl phosphate + holo-[ACP] + H2O
Left side:
- a medium-chain 3-oxoacyl-[ACP]: GENERIC:14764; reactive part O-(S-3-oxo-(medium-chain acyl)pantetheine-4'-phosphoryl)-L-serine residue (CHEBI:141052)
- dihydroxyacetone phosphate [glycerone phosphate(2−)]: CHEBI:57642; formula C3H5O6P, charge -2; SMILES O=C(CO)COP(=O)([O-])[O-]
Right side:
- a (4-alkanoyl-5-oxo-2,5-dihydrofuran-3-yl)methyl phosphate [(4-alkanoyl-5-oxo-2,5-dihydrofuran-3-yl)methyl phosphate(2−)]: CHEBI:138603; formula C6H4O7PR, charge -2; SMILES *C(=O)C1=C(COP(=O)([O-])[O-])COC1=O
- holo-[ACP]: GENERIC:9685; reactive part O-(pantetheine-4'-phosphoryl)-L-serine residue (CHEBI:64479)
- H2O [water]: CHEBI:15377; formula H2O, charge 0; SMILES O
Reaction SMILES (left to right): *N[C@@H](COP(=O)([O-])OCC(C)(C)[C@@H](O)C(=O)NCCC(=O)NCCSC(=O)CC(*)=O)C(*)=O.O=C(CO)COP(=O)([O-])[O-]>>*C(=O)C1=C(COP(=O)([O-])[O-])COC1=O.*N[C@@H](COP(=O)([O-])OCC(C)(C)[C@@H](O)C(=O)NCCC(=O)NCCS)C(*)=O.[H]O[H]
Status: approved, chemically balanced.
Cross-references: MetaCyc RXN-24798; KEGG R13418
Comment: Multi-step reaction: RHEA:56860 and RHEA:84051
General form of 1 reaction(s):
- 8-methyl-3-oxononanoyl-[ACP] + dihydroxyacetone phosphate = [4-(6-methylheptanoyl)-5-oxo-2H-furan-3-yl]methyl phosphate + holo-[ACP] + H2O (RHEA:84115)

Enzymes curated in Swiss-Prot (4 proteins, 4 organisms):
- Streptomyces griseus subsp. griseus (strain JCM 4626 / CBS 651.72 / NBRC 13350 / KCC S-0626 / ISP 5235): afsA, 2-oxo-3-(phosphooxy)propyl 3-oxoalkanoate synthase (B1VN93; physiological direction left-to-right; experimental; PMID:17277085)
- Streptomyces coelicolor (strain ATCC BAA-471 / A3(2) / M145): scbA, 2-oxo-3-(phosphooxy)propyl 3-oxoalkanoate synthase (Q7AKF0; by similarity)
- Streptomyces griseus: afsA, 2-oxo-3-(phosphooxy)propyl 3-oxoalkanoate synthase (P18394; physiological direction left-to-right; by similarity)
- Streptomyces virginiae (Streptomyces cinnamonensis): barX, 2-oxo-3-(phosphooxy)propyl 3-oxoalkanoate synthase (O24738; by similarity)

Literature: PMID:17277085, PMID:19778967, PMID:33146163, PMID:2492509, PMID:17464053
